Candidate Homo sapiens genes, from OCR of the figure and alias matching: RBP4, LRAT, RDH10, DHRS3, ALDH1A2, CRABP2, STRA6

Caption: Retinol (ROL), bound to RBP4 binds to its receptor STRA6 in the cell membrane. Upon transport into the cell, CRBP1 binds ROL and delivers it to LRAT for storage as Retinyl esters (RE) or to RDH10, which oxides it to retinal (RAL). ALDH1A oxidizes RAL to RA or RAL can be reduced back to ROL via DHRS3 for storage. Upon conversion to RA, it binds to CRABP2, which can distribute RA to RARs or CYP26 enzymes for oxidation and degradation. Green arrows indicate where positive transcriptional feedback has been observed, while red bars indicate where negative transcriptional feedback has been observed. Although we depict that both positive and negative feedback is initiated through transcriptional activation, this is only a hypothesis. One mechanism of negative feedback could be through ligand-induced negative feedback at RAREs, indicated by the red bar emanating from the RARE. Overall, there is only limited data supporting that direct activation of the positively regulated RA signaling pathway genes is through RAREs in their promoters, while there is currently no data describing how the negatively regulated RA signaling pathway genes are suppressed.
Paper: Input overload: contributions of retinoic acid signaling feedback mechanisms to heart development and teratogenesis. Enrico D’Aniello, et al. Dev Dyn. ;244(3):513-523. PMC4344863, F1
Pathway figure: Input overload: contributions of retinoic acid signaling feedback mechanisms to heart development and teratogenesis
